Curated chemical-gene interactions, Comparative Toxicogenomics Database
Organism: Homo sapiens

The compound metabolite results in decreased activity of protein:
- KCNH2 (PMID 18957172)

The compound results in decreased activity of protein:
- KCNH2 (PMID 16494862)

Compound: cyamemazine (MeSH C028457)
